Reaction class: C1b-C1y:O2b+*+*-*+C1y+C1z:C2b-C2b
KEGG reaction class RC02869 (atom-type changes at the reaction centre, the different atoms and the matched atoms)

[Substrate-product pairs]
* Geranylgeranyl diphosphate / Prephytoene diphosphate

[Reactions]
* 2 Geranylgeranyl diphosphate <=> Diphosphate + Prephytoene diphosphate (R02065)

[Pathways]
* Carotenoid biosynthesis (rn00906)
* Metabolic pathways (rn01100)
* Biosynthesis of secondary metabolites (rn01110)

[Orthologs]
* 15-cis-phytoene synthase [EC:2.5.1.32] (K02291)
* 15-cis-phytoene synthase / lycopene beta-cyclase [EC:2.5.1.32 5.5.1.19] (K17841)
* lycopaoctaene synthase [EC:2.5.1.148] (K23152)
